Model showing that KLF17 suppresses cancer metastasis via a p53-dependent pathway (a) and showing that a novel positive feedback loop exists between p53 and KLF17 (b)
Tumor-suppressive p53 Signaling Empowers Metastatic Inhibitor KLF17-dependent Transcription to Overcome Tumorigenesis in Non-small Cell Lung Cancer. Amjad Ali, et al. J Biol Chem. 2015 Aug 28;290(35):21336-21351. PMC4571863, F11

Candidate Homo sapiens genes, from OCR of the figure and alias matching: KLF17, CDH1, VIM
